Equation: taxa-4(20),11-dien-5alpha-ol + reduced [NADPH--hemoprotein reductase] + O2 = taxa-4(20),11-dien-5alpha,13alpha-diol + oxidized [NADPH--hemoprotein reductase] + H2O + H(+)
Left side:
- taxa-4(20),11-dien-5alpha-ol [taxa-4(20),11-dien-5α-ol]: CHEBI:30038; formula C20H32O, charge 0; SMILES C=C1[C@H]2C[C@@H]3CCC(C)=C(CC[C@]2(C)CC[C@@H]1O)C3(C)C
- reduced [NADPH--hemoprotein reductase]: GENERIC:11964; reactive part FMNH2 (CHEBI:57618)
- O2 [dioxygen]: CHEBI:15379; formula O2, charge 0; SMILES O=O
Right side:
- taxa-4(20),11-dien-5alpha,13alpha-diol [taxa-4(20),11-dien-5α,13α-diol]: CHEBI:30041; formula C20H32O2, charge 0; SMILES C=C1[C@H]2C[C@@H]3C[C@H](O)C(C)=C(CC[C@]2(C)CC[C@@H]1O)C3(C)C
- oxidized [NADPH--hemoprotein reductase]: GENERIC:11965; reactive part FMN (CHEBI:58210)
- H2O [water]: CHEBI:15377; formula H2O, charge 0; SMILES O
- H(+) [hydron]: CHEBI:15378; formula H, charge 1; SMILES [H+]
Reaction SMILES (left to right): [H][C@]12CCC(C)=C(CC[C@]3(C)CC[C@H](O)C(=C)[C@@]3([H])C1)C2(C)C.CC1=C(C)C=C2C(=C1)NC1=C(NC(=O)NC1=O)N2C[C@H](O)[C@H](O)[C@H](O)COP(=O)([O-])[O-].O=O>>[H][C@]12C[C@H](O)C(C)=C(CC[C@]3(C)CC[C@H](O)C(=C)[C@@]3([H])C1)C2(C)C.CC1=C(C)C=C2C(=C1)/N=C1/C(=O)[N-]C(=O)N=C1N2C[C@H](O)[C@H](O)[C@H](O)COP(=O)([O-])[O-].[H]O[H].[H+]
Status: approved, chemically balanced.

Enzymes curated in Swiss-Prot (2 proteins, 2 organisms):
- Taxus chinensis (Chinese yew) (Taxus wallichiana var. chinensis): T13aOH (A0AA38CBK4; physiological direction left-to-right; experimental; PMID:37897038, PMID:38271490)
- Taxus cuspidata (Japanese yew): T13aOH (Q8W4T9; physiological direction left-to-right; experimental; PMID:11707604)

Literature: PMID:11396929, PMID:11707604

Enzyme classification: EC 1.14.14.106, taxane 13alpha-hydroxylase
Gene Ontology function: GO:0050598 taxane 13-alpha-hydroxylase activity
Cross-references: KEGG R06308
Rhea entry RHEA:18949.
